slc17a6b (ZFIN:ZDB-GENE-030616-554)
GO-CAM causal activity model. Organism: Danio rerio.

Annotated activities:
- slc17a6b acts causally upstream of or within chemical synaptic transmission [mutant phenotype: PMID 17196531]
- slc17a6b acts causally upstream of or within visual perception [mutant phenotype: PMID 17196531]